iRC1080: Spectral decomposition
Organism: Chlamydomonas reinhardtii
12 reactions.

reaction | equation | compartment | EC | gene rule | PMID
Spectral decomposition of solar light measured from Earth's surface | Photon (380 to 750 nm, visible spectrum) [extracellular space] -> 4.26984e-05 Photon (281 to 306 nm, UVB) [cytosol] + 0.0882531 Photon (406 to 454 nm, indigo/blue) [thylakoid] + 0.187391 Photon (378 to 482 nm, violet/blue) [thylakoid] + 0.114958 Photon (417 to 472 nm, indigo/blue) [chloroplast] + 0.195815 Photon (451 to 526 nm, blue/green) [eyespot] + 0.185664 Photon (608 to 666 nm, orange/red) [chloroplast] + 0.0836165 Photon (659 to 684 nm, red) [thylakoid] + 0.0944049 Photon (662 to 691 nm, red) [thylakoid] | several | - | - | -
Spectral decomposition of solar light measured from outer space | Photon (380 to 750 nm, visible spectrum) [extracellular space] -> 0.00912663 Photon (281 to 306 nm, UVB) [cytosol] + 0.107054 Photon (406 to 454 nm, indigo/blue) [thylakoid] + 0.224062 Photon (378 to 482 nm, violet/blue) [thylakoid] + 0.133592 Photon (417 to 472 nm, indigo/blue) [chloroplast] + 0.209677 Photon (451 to 526 nm, blue/green) [eyespot] + 0.171752 Photon (608 to 666 nm, orange/red) [chloroplast] + 0.0728979 Photon (659 to 684 nm, red) [thylakoid] + 0.0843155 Photon (662 to 691 nm, red) [thylakoid] | several | - | - | -
Spectral decomposition of 60W incandescent light bulb | Photon (380 to 750 nm, visible spectrum) [extracellular space] -> 1.65225e-05 Photon (281 to 306 nm, UVB) [cytosol] + 0.00999388 Photon (406 to 454 nm, indigo/blue) [thylakoid] + 0.0246023 Photon (378 to 482 nm, violet/blue) [thylakoid] + 0.0162762 Photon (417 to 472 nm, indigo/blue) [chloroplast] + 0.053691 Photon (451 to 526 nm, blue/green) [eyespot] + 0.229913 Photon (608 to 666 nm, orange/red) [chloroplast] + 0.127541 Photon (659 to 684 nm, red) [thylakoid] + 0.152917 Photon (662 to 691 nm, red) [thylakoid] | several | - | - | -
Spectral decomposition of 18W warm white fluorescent light bulb | Photon (380 to 750 nm, visible spectrum) [extracellular space] -> 0.0226083 Photon (281 to 306 nm, UVB) [cytosol] + 0.152956 Photon (406 to 454 nm, indigo/blue) [thylakoid] + 0.231224 Photon (378 to 482 nm, violet/blue) [thylakoid] + 0.152106 Photon (417 to 472 nm, indigo/blue) [chloroplast] + 0.110378 Photon (451 to 526 nm, blue/green) [eyespot] + 0.159332 Photon (608 to 666 nm, orange/red) [chloroplast] + 0.0351273 Photon (659 to 684 nm, red) [thylakoid] + 0.037872 Photon (662 to 691 nm, red) [thylakoid] | several | - | - | -
Spectral decomposition of 215W cool white fluorescent light bulb | Photon (380 to 750 nm, visible spectrum) [extracellular space] -> 9.86916e-05 Photon (281 to 306 nm, UVB) [cytosol] + 0.0979155 Photon (406 to 454 nm, indigo/blue) [thylakoid] + 0.15074 Photon (378 to 482 nm, violet/blue) [thylakoid] + 0.107797 Photon (417 to 472 nm, indigo/blue) [chloroplast] + 0.111377 Photon (451 to 526 nm, blue/green) [eyespot] + 0.194659 Photon (608 to 666 nm, orange/red) [chloroplast] + 0.0307226 Photon (659 to 684 nm, red) [thylakoid] + 0.0313578 Photon (662 to 691 nm, red) [thylakoid] | several | - | - | -
Spectral decomposition of metal halide lamp | Photon (380 to 750 nm, visible spectrum) [extracellular space] -> 0.12093 Photon (406 to 454 nm, indigo/blue) [thylakoid] + 0.191655 Photon (378 to 482 nm, violet/blue) [thylakoid] + 0.134004 Photon (417 to 472 nm, indigo/blue) [chloroplast] + 0.190838 Photon (451 to 526 nm, blue/green) [eyespot] + 0.119049 Photon (608 to 666 nm, orange/red) [chloroplast] + 0.0401929 Photon (659 to 684 nm, red) [thylakoid] + 0.0452113 Photon (662 to 691 nm, red) [thylakoid] | several | - | - | -
Spectral decomposition of high pressure sodium lamp | Photon (380 to 750 nm, visible spectrum) [extracellular space] -> 0.0151965 Photon (406 to 454 nm, indigo/blue) [thylakoid] + 0.0328055 Photon (378 to 482 nm, violet/blue) [thylakoid] + 0.02772 Photon (417 to 472 nm, indigo/blue) [chloroplast] + 0.0581938 Photon (451 to 526 nm, blue/green) [eyespot] + 0.242893 Photon (608 to 666 nm, orange/red) [chloroplast] + 0.0514568 Photon (659 to 684 nm, red) [thylakoid] + 0.0536969 Photon (662 to 691 nm, red) [thylakoid] | several | - | - | -
Spectral decomposition of growth room | Photon (380 to 750 nm, visible spectrum) [extracellular space] -> 4.11266e-05 Photon (281 to 306 nm, UVB) [cytosol] + 0.0754123 Photon (406 to 454 nm, indigo/blue) [thylakoid] + 0.117406 Photon (378 to 482 nm, violet/blue) [thylakoid] + 0.0830332 Photon (417 to 472 nm, indigo/blue) [chloroplast] + 0.0941283 Photon (451 to 526 nm, blue/green) [eyespot] + 0.20333 Photon (608 to 666 nm, orange/red) [chloroplast] + 0.0570026 Photon (659 to 684 nm, red) [thylakoid] + 0.0643077 Photon (662 to 691 nm, red) [thylakoid] | several | - | - | -
Spectral decomposition of white LED | Photon (380 to 750 nm, visible spectrum) [extracellular space] -> 0.000222204 Photon (281 to 306 nm, UVB) [cytosol] + 0.00711767 Photon (406 to 454 nm, indigo/blue) [thylakoid] + 0.0459156 Photon (378 to 482 nm, violet/blue) [thylakoid] + 0.0273521 Photon (417 to 472 nm, indigo/blue) [chloroplast] + 0.151853 Photon (451 to 526 nm, blue/green) [eyespot] + 0.256809 Photon (608 to 666 nm, orange/red) [chloroplast] + 0.0703213 Photon (659 to 684 nm, red) [thylakoid] + 0.0753153 Photon (662 to 691 nm, red) [thylakoid] | several | - | - | -
Spectral decomposition of red LED array (653nm) | Photon (380 to 750 nm, visible spectrum) [extracellular space] -> 0.870291 Photon (608 to 666 nm, orange/red) [chloroplast] + 0.274325 Photon (659 to 684 nm, red) [thylakoid] + 0.195494 Photon (662 to 691 nm, red) [thylakoid] | several | - | - | -
Spectral decomposition of red LED (674nm) | Photon (380 to 750 nm, visible spectrum) [extracellular space] -> 0.265728 Photon (608 to 666 nm, orange/red) [chloroplast] + 0.660147 Photon (659 to 684 nm, red) [thylakoid] + 0.725321 Photon (662 to 691 nm, red) [thylakoid] | several | - | - | -
Spectral decomposition of an optimized LED for growth | Photon (380 to 750 nm, visible spectrum) [extracellular space] -> 0.220794 Photon (608 to 666 nm, orange/red) [chloroplast] + 0.638343 Photon (659 to 684 nm, red) [thylakoid] + 0.733622 Photon (662 to 691 nm, red) [thylakoid] | several | - | - | -